Transcription factor: NAB2 (NGFI-A binding protein 2)
Species: Homo sapiens
Database: TRRUST v2
Content: regulatory links found by sentence-based text mining and checked by hand

Activated targets (2):
- RBL2 (RB transcriptional corepressor like 2): PMID 22431919
- BCAR1 (BCAR1 scaffold protein, Cas family member): PMID 22431919
